Reaction: 1,2-Diacyl-sn-glycerol(14:0/20:5(5Z,8Z,11Z,14Z,17Z)) + Phosphatidylethanolamine(22:6(4Z,7Z,10Z,13Z,16Z,19Z)/16:1(9Z)) = 1-22:6(4Z,7Z,10Z,13Z,16Z,19Z)-2-lysophosphatidylethanolamine + Triacylglycerol (14:0/20:5(5Z,8Z,11Z,14Z,17Z)/16:1(9Z))
Not balanced or not checked.
Compounds:
- 1,2-Diacyl-sn-glycerol(14:0/20:5(5Z,8Z,11Z,14Z,17Z)) (MNXM1091508; biggM:12dgr140205n3)
- Phosphatidylethanolamine(22:6(4Z,7Z,10Z,13Z,16Z,19Z)/16:1(9Z)) (MNXM1093913; biggM:pe226n31619Z)
- 1-22:6(4Z,7Z,10Z,13Z,16Z,19Z)-2-lysophosphatidylethanolamine (MNXM1091658; biggM:1agpe226)
- Triacylglycerol (14:0/20:5(5Z,8Z,11Z,14Z,17Z)/16:1(9Z)) (MNXM1094164; biggM:tag140205n31619Z)

The same reaction in each source database:
- BiGG: 1-22:6(4Z,7Z,10Z,13Z,16Z,19Z)-2-lysophosphatidylethanolamine + Triacylglycerol (14:0/20:5(5Z,8Z,11Z,14Z,17Z)/16:1(9Z)) = 1,2-Diacyl-sn-glycerol(14:0/20:5(5Z,8Z,11Z,14Z,17Z)) + Phosphatidylethanolamine(22:6(4Z,7Z,10Z,13Z,16Z,19Z)/16:1(9Z))

Names: Phospholipid: diacylglycerol acyltransferase (14:0/20:5(5Z,8Z,11Z,14Z,17Z)/16:1(9Z))

Source identifiers: BiGG PLDAGAT_MYRS_EPA_HDE_PE_15_c
MetaNetX MNXR161673
